Organism: Homo sapiens
Specific function: Multifunctional protein which functions as a renin, prorenin cellular receptor and is involved in the assembly of the lysosomal proton-transporting V-type ATPase (v-ATPase) and the acidification of the endo-lysosomal system (PubMed:12045255, PubMed:29127204, PubMed:30374053, PubMed:32276428). May mediate renin-dependent cellular responses by activating ERK1 and ERK2 (PubMed:12045255). By increasing the catalytic efficiency of renin in AGT/angiotensinogen conversion to angiotensin I, may also play a role in the renin-angiotensin system (RAS) (PubMed:12045255). Through its function in V-type ATPase (v-ATPase) assembly and acidification of the lysosome it regulates protein degradation and may control different signaling pathways important for proper brain development, synapse morphology and synaptic transmission (By similarity).
Domains: Renin_r (PF07850)

Pathways:
Renin-angiotensin system (map04614)

Associated metabolites:
Angiotensinogen

Gene Ontology:
Biological process: rostrocaudal neural tube patterning; positive regulation of transforming growth factor beta1 production; head morphogenesis; eye pigmentation; central nervous system maturation; angiotensin maturation; neutrophil degranulation; regulation of MAPK cascade; positive regulation of canonical Wnt receptor signaling pathway; lysosomal lumen acidification; positive regulation of Wnt receptor signaling pathway
Cellular component: endoplasmic reticulum membrane; extracellular vesicular exosome; plasma membrane; lysosome; vacuolar proton-transporting V-type ATPase complex; tertiary granule membrane; ficolin-1-rich granule membrane; dendritic spine membrane; axon; postsynaptic membrane; apical plasma membrane; integral to membrane; autophagic vacuole membrane; lysosomal membrane; endosome membrane; external side of plasma membrane; cell body
Molecular function: signaling receptor activity

References:
PMID 14702039, PMID 15489334, PMID 10931946, PMID 15772651, PMID 17974005, PMID 16303743, PMID 9556572, PMID 12045255, PMID 21269460, PMID 25944712, PMID 15746149, PMID 23595882, PMID 29127204, PMID 30374053, PMID 30985297, PMID 32276428

Protein: Renin receptor (gene ATP6AP2, UniProt O75787, HMDBP12594); also called ATPase H(+)-transporting lysosomal accessory protein 2, ATPase H(+)-transporting lysosomal-interacting protein 2, ER-localized type I transmembrane adapter, Embryonic liver differentiation factor 10, N14F, Renin/prorenin receptor, Vacuolar ATP synthase membrane sector-associated protein M8-9, ATP6M8-9, V-ATPase M8.9 subunit